Reaction: 3 reduced [NADPH--hemoprotein reductase] + (+)-(R)-germacrene A + 3 O2 = 3 oxidized [NADPH--hemoprotein reductase] + germacra-1(10),4,11(13)-trien-12-oate + 4 H2O
Not balanced or not checked.
Compounds:
- reduced [NADPH--hemoprotein reductase] (MNXM1090405; rheaG:11964)
- (+)-(R)-germacrene A (MNXM1363795; chebi:41595), C15H24, charge 0, SMILES C=C(C)[C@H]1C/C=C(\C)CC/C=C(\C)CC1
- O2 (MNXM735438; chebi:15379), O2, charge 0, SMILES O=O
- oxidized [NADPH--hemoprotein reductase] (MNXM1090406; rheaG:11965)
- germacra-1(10),4,11(13)-trien-12-oate (MNXM1830; chebi:61301), C15H21O2, charge -1, SMILES C=C(C(=O)[O-])[C@H]1C/C=C(\C)CC/C=C(\C)CC1
- H2O (WATER; mnx:WATER), H2O, charge 0, SMILES [H]O[H]

The same reaction in each source database:
- Rhea: (+)-(R)-germacrene A + 3 reduced [NADPH--hemoprotein reductase] + 3 O2 = germacra-1(10),4,11(13)-trien-12-oate + 3 oxidized [NADPH--hemoprotein reductase] + 4 H2O + 4 H(+)

Names: germacrene A hydroxylase
EC numbers: 1.14.14.95 (germacrene A hydroxylase)
Source identifiers: Rhea 30303
MetaNetX MNXR166647
